Organism: Bos taurus
Type: enzyme
General function: Energy production and conversion
Specific function: Non-catalytic subunit of the peripheral V1 complex of vacuolar ATPase. V-ATPase is responsible for acidifying a variety of intracellular compartments in eukaryotic cells.

Associated metabolites
Hydrogen

Protein: V-type proton ATPase subunit B, brain isoform (gene ATP6V1B2, UniProt P31408, BMDBP00731)